Circular RNAs as novel potential biomarkers for pancreatic cancer
Circular RNAs as novel potential biomarkers for pancreatic cancer. Shanshan Liu, et al. J Cancer. 2021;12(15):4604-4615. PMC8210554, F3

circRNAs involved in miRNA-associated gene regulatory pathway in PaCa.

Possible Homo sapiens genes, matched automatically to the figure's text: MIR892B, MIR1253, COL1A1
